A lipid-related gene of Macaca mulatta (LIPID MAPS Proteome Database).

KEGG pathways: Metabolic pathways; Sphingolipid metabolism
GO function: sphingomyelin phosphodiesterase activity (IEA)
Domains: Endonuclease/exonuclease/phosphatase

This is SMPD2, sphingomyelin phosphodiesterase 2, neutral membrane (neutral sphingomyelinase) (Macaca mulatta).